PKP2: innate immunity interactions
Curated in InnateDB. Organism: Homo sapiens.

- CTNNA3 physically associates with PKP2 (physical association). coimmunoprecipitation, PMID 17535849
- CTNNA3 physically associates with PKP2 (physical association). two hybrid, PMID 17535849